Klri2 (MGI:MGI:2443965)
Organism: Mus musculus
Type: Gene Ontology causal activity model

Other statements:
- Klri2 (located in plasma membrane) [PMID 15650876]